MNXR167115: reaction in the MetaNetX namespace

Reaction: tryprostatin B + H(+) + O2 + NADPH = demethoxyfumitremorgin C + NADP(+) + 2 H2O
Mass and charge balanced.
Compounds:
- tryprostatin B (MNXM1100309; chebi:72760), C21H25N3O2, charge 0, SMILES CC(C)=CCC1=C(C[C@@H]2NC(=O)[C@@H]3CCCN3C2=O)C2=C(C=CC=C2)N1
- H(+) (MNXM1; mnx:PROTON), H, charge 1, SMILES [H+]
- O2 (MNXM735438; chebi:15379), O2, charge 0, SMILES O=O
- NADPH (MNXM738702; chebi:57783), C21H26N7O17P3, charge -4, SMILES NC(=O)C1=CN([C@@H]2O[C@H](COP(=O)([O-])OP(=O)([O-])OC[C@H]3O[C@@H](N4C=NC5=C4N=CN=C5N)[C@H](OP(=O)([O-])[O-])[C@@H]3O)[C@@H](O)[C@H]2O)C=CC1
- demethoxyfumitremorgin C (MNXM1100610; chebi:72767), C21H23N3O2, charge 0, SMILES CC(C)=C[C@H]1C2=C(C[C@H]3C(=O)N4CCC[C@H]4C(=O)N13)C1=C(C=CC=C1)N2
- NADP(+) (MNXM5; chebi:58349), C21H25N7O17P3, charge -3, SMILES NC(=O)C1=CC=C[N+]([C@@H]2O[C@H](COP(=O)([O-])OP(=O)([O-])OC[C@H]3O[C@@H](N4C=NC5=C4N=CN=C5N)[C@H](OP(=O)([O-])[O-])[C@@H]3O)[C@@H](O)[C@H]2O)=C1
- H2O (WATER; mnx:WATER), H2O, charge 0, SMILES [H]O[H]

The same reaction in each source database:
- Rhea 35959: tryprostatin B + NADPH + O2 + H(+) = demethoxyfumitremorgin C + NADP(+) + 2 H2O
